# ABCD3
Organism: Homo sapiens

Complexes listed under this subunit:
ABCD3 x2 [PDB; PDB:8z0f, PDB:8z9x]